Reaction: hexadecanoate + 2 H(+) + 1-hexadecanoyl-sn-glycero-3-phospho-(1'-sn-glycerol) = dipalmitoyl phosphatidylglycerol + H2O
Mass and charge balanced.

The same reaction in each source database:
- BiGG: 1-Acyl-sn-glycero-3-phosphoglycerol (n-C16:0) + H+ + Hexadecanoate (n-C16:0) = H2O H2O + Phosphatidylglycerol (dihexadecanoyl, n-C16:0)

Names: Phospholipase A2 (phosphatidylglycerol, n-C16:0) (periplasm)

Source identifiers: BiGG PLIPA2G160pp
MetaNetX MNXR103006
